Possible Mus musculus genes, matched automatically to the figure's text: Il1, H3c1, oh

Caption: Synthesis pathway of the active hormonal form 1,25(OH)2D3 from 7-dehydrocholesterol. Breakage of the 9,10-bond within the B-ring of 7-dehydrocholesterol (a) by ultraviolet radiation forms previtamin D3 (b). The ring opening is followed by a rapid, thermally induced isomerisation by a [,]-hydrogen atom shift (c), followed by a spontaneous shift from the 6-cis-conformer to the 6-trans-conformer, resulting in vitamin D3 (d). These three reaction steps occur spontaneously without any enzyme catalysis, but at a low efficacy in the body. Hydroxylation at position C25 by 25-hydroxylase in the liver to 25(OH)D3 (e), and a second hydroxylation by 25(OH)D-1-hydroxylase in the kidney results in the active hormonal form, 1,25(OH)2D3 (f).
Paper: Safety Assessment of Vitamin D and Its Photo-Isomers in UV-Irradiated Baker’s Yeast. Tobias Schümmer, et al. Foods. 2021 Dec;10(12):3142. PMC8701098, F3
Pathway figure: Safety Assessment of Vitamin D and Its Photo-Isomers in UV-Irradiated Baker’s Yeast
